Relations of Homo sapiens ZNF582 in Comparative Toxicogenomics Database, through Pathway Commons
Pathway Commons computed the links between genes from records about chemicals. Many just mean that two genes share a chemical or a treatment in the cited papers.

ZNF582 is affected by 4,4'-sulfonyldiphenol [PMID 31601247]; CGP 52608 [PMID 28238834]; N(alpha)-methyl-L-tryptophan [PMID 31054353]; arsenite(3-) [PMID 23974009]; benzo[a]pyrene [PMID 27901495]; cisplatin [PMID 27392435]; fulvestrant [PMID 31601247]; iron dichloride [PMID 35984750]; paracetamol [PMID 26690555]; valproic acid [PMID 29154799].
ZNF582 is in a complex with RORA.